Acyl-Glc biosynthetic pathway
Glucose Polyester Biosynthesis. Purification and Characterization of a Glucose Acyltransferase. Alice X. Li, et al. Plant Physiol. 1999 Oct;121(2):453-460. PMC59407, F1

Acyl-Glc biosynthetic pathway. Fatty acids are activated via UDP-Glc-dependent transglucosylation to form the high-energy acyl donor molecule 1-O-acyl-β-Glc. Two equivalents of the activated 1-O-acyl-β-Glc intermediate then undergo enzyme-catalyzed disproportionation to form 1,2-substituted diacyl-Glc and Glc. In this figure, isobutyrate represents the acyl group; however, branched and straight short (C4–C5) to medium (C10–C12) chain fatty acids are utilized in acyl-Glc biosynthesis and are activated by chain-length-specific UDP-Glc:fatty acid transglucosylases ().
